CXCL12 (stromal cell-derived factor 1)
Organism: Homo sapiens

Receptors in cell-cell communication lists:
- CXCR4 (C-X-C chemokine receptor type 4): listed by Kirouac 2010